ANXA11: innate immunity interactions
Curated in InnateDB. Organism: Homo sapiens.

- ANXA11 interacts with CEP55 (physical association). two hybrid, PMID 25416956
- ANXA11 interacts with PDCD6 (physical association). two hybrid, PMID 25416956
- ANXA11 interacts with TFG (physical association). two hybrid, PMID 25416956